pathway: Sesquiterpenoid and triterpenoid biosynthesis

ModelSEED model template for human. Each reaction is followed by the functional roles that bring it into a model.

Farnesyldiphosphate <=> PPi + Pentalenene (rxn01656; conditional)
2 NADPH + 2 O2 + 2 H+ + Pentalenene => 3 H2O + 2 NADP + Pentalen-13-al (rxn16655; gapfilling)
Farnesyldiphosphate <=> PPi + Trichodiene (rxn01657; conditional)
Farnesyldiphosphate <=> PPi + Aristolochene (rxn01658; conditional)
H2O + Supraene <=> Tetrahymanol (rxn02064; conditional)
2-trans,6-trans-Farnesol <=> 2-cis,6-trans-Farnesol (rxn02338; conditional)
  requires: farnesol 2-isomerase (EC 5.2.1.9)
Squalene 2,3-oxide <=> Lupeol (rxn04327; conditional)
Supraene <=> Diploptene (rxn05070; conditional)
H2O + Supraene <=> 22-Hopanol (rxn05071; conditional)
Farnesyldiphosphate <=> PPi + Amorpha-4,11-diene (rxn07446; conditional)
H2O + Farnesyldiphosphate <=> PPi + Germacradienol (rxn07462; conditional)
Farnesyldiphosphate <=> PPi + (+)-Valencene (rxn14163; conditional)
Farnesyldiphosphate <=> PPi + beta-Farnesene (rxn14215; conditional)
H2O + Farnesyldiphosphate <=> PPi + Levomenol (rxn14233; conditional)
Farnesyldiphosphate <=> PPi + alpha-Farnesene (rxn14294; conditional)
NADPH + O2 + H+ + (5S)-Albaflavenol => 2 H2O + NADP + Albaflavenone (rxn15822; gapfilling)
NADPH + O2 + H+ + (5R)-Albaflavenol => 2 H2O + NADP + Albaflavenone (rxn15824; gapfilling)
H2O + Farnesyldiphosphate <=> PPi + 8-epi-Cedrol (rxn16002; gapfilling)
Squalene 2,3-oxide => Taraxerol (rxn16318; gapfilling)
Farnesyldiphosphate => PPi + 5-Epiaristolochene (rxn16418; gapfilling)
2 NADPH + 2 O2 + 2 H+ + 5-Epiaristolochene => 2 H2O + 2 NADP + Capsidiol (rxn16417; gapfilling)
NADPH + O2 + H+ + Solavetivol => 2 H2O + NADP + Solavetivone (rxn16421; gapfilling)
Farnesyldiphosphate <=> PPi + (+)-alpha-Barbatene (rxn16456; gapfilling)
beta-Bisabolene => (S)-beta-Macrocarpene (rxn16467; gapfilling)
Squalene 2,3-oxide => Cucurbitadienol (rxn16534; gapfilling)
Squalene 2,3-oxide => (17Z)-Protosta-17(20),24-dien-3beta-ol (rxn16535; gapfilling)
H2O + Squalene 2,3-oxide => Arabidiol (rxn16546; gapfilling)
Squalene 2,3-oxide => Thalianol (rxn16555; gapfilling)
Squalene 2,3-oxide => Germanicol (rxn16556; gapfilling)
Squalene 2,3-oxide => Isomultiflorenol (rxn16557; gapfilling)
Supraene => Dammara-20,24-diene (rxn16558; gapfilling)
H2O + Squalene 2,3-oxide => Lupan-3beta,20-diol (rxn16591; gapfilling)
Squalene 2,3-oxide => Tirucalla-7,24-dien-3beta-ol (rxn16754; gapfilling)
Farnesyldiphosphate => PPi + (+)-beta-Chamigrene (rxn24915; gapfilling)